A human disease entry

Genes:
PCYT1A (phosphate cytidylyltransferase 1A, choline)

Pathways:
Phosphonate and phosphinate metabolism (hsa00440)
Glycerophospholipid metabolism (hsa00564)

The disease described above: Spondylometaphyseal dysplasia with cone-rod dystrophy
KEGG disease H01821
Category: Congenital malformation

Spondylometaphyseal dysplasia with cone-rod dystrophy (SMD-CRD) is a rare presumed autosomal-recessive disorder with postnatal growth deficiency leading to profound short stature; rhizomelia with bowing of the lower extremities; platyspondyly with anterior vertebral protrusions; progressive metaphyseal irregularity and cupping with shortened tubular bones; and early-onset, progressive visual impairment associated with a pigmentary maculopathy and electroretinographic evidence of cone-rod dysfunction. Spondylometaphyseal dysplasias (SMDs) are a heterogeneous group of disorders radiologically characterized by platyspondyly and metaphyseal dysplasia. Extra-skeletal abnormalities associated with SMDs are uncommon. In 2004, a unique form of SMD associated with cone-rod dystrophy (CRD) was described and defined as SMD-CRD. Loss-of-function mutations in PCYT1A have been reported as the cause of SMD-CRD.

Parent group:
Spondylometaphyseal dysplasia

Classification:
Human diseases in ICD-11 classification > 20 Developmental anomalies > Multiple developmental anomalies or syndromes > LD24  Syndromes with skeletal anomalies as a major feature

Cross-references:
ICD-11: LD24.4
MeSH: C563825
OMIM: 608940

References:
Kitoh H et al. Spondylometaphyseal dysplasia with cone-rod dystrophy. Am J Med Genet A 155A:845-9 (2011) doi:10.1002/ajmg.a.33898
Yamamoto GL et al. Mutations in PCYT1A cause spondylometaphyseal dysplasia with cone-rod dystrophy. Am J Hum Genet 94:113-9 (2014) doi:10.1016/j.ajhg.2013.11.022
Hoover-Fong J et al. Mutations in PCYT1A, encoding a key regulator of phosphatidylcholine metabolism, cause spondylometaphyseal dysplasia with cone-rod dystrophy. Am J Hum Genet 94:105-12 (2014) doi:10.1016/j.ajhg.2013.11.018
